Curated lipid reactions of one Escherichia coli K-12 enzyme (SwissLipids):

- 1 H2O + 1 di-trans,octa-cis-undecaprenyl diphosphate => 1 di-trans,octa-cis-undecaprenyl phosphate + 1 phosphate + 1 H+ [RHEA:28095]

The entry described above is uppP (Undecaprenyl-diphosphatase, P60932), Escherichia coli K-12.